Proposed signaling pathways that regulate LSEC phenotype and crosstalk between LSECs and HSCs in normal and fibrotic liver
Incomplete differentiation of engrafted bone marrow endothelial progenitor cells initiates hepatic fibrosis in the rat. Ana C. Maretti-Mira, et al. Hepatology. ;69(3):1259-1272. PMC6387651, F6

(A) In normal liver, LSECs express high levels of ALK1 receptors, favoring TGFβ/ALK1 signaling, which shifts signaling away from the TGFβ/ALK5 pathway and thereby downregulates TSP-1 gene expression. Furthermore, LSECs in normal liver shed HB-EGF from the cytosolic membrane, which maintains HSC quiescence. (B) In fibrotic liver, increased levels of TGFβ and lower expression of the ALK1 receptor favor TGFβ/ALK5 signaling in BM-derived LSECs, resulting in increased TSP-1 expression. TSP-1 binds to CD47 and CD36, which inhibits both sGC and cGMP-dependent protein kinase I (cGKI), as well nitric oxide synthase activation. ADAMTS13 is also upregulated and inhibits the NO pathway by binding to CD36. The consequent downregulation of the NO pathway by TSP-1 and ADAMTS13 prevents maturation of BM-derived LSECs, manifested by lack of fenestration and downregulation of key HB-EGF sheddases. Inability to release HB-EGF permits HSC activation.

Possible Homo sapiens genes, matched automatically to the figure's text: CD36, CD47, ADAMTS13, EGF, EGFR, TS13, HBEGF
Possible Mus musculus genes, matched automatically to the figure's text: Cd36, Cd47, Adamts13, Egf, hb, Egfr, Hbegf
